Organism: Oryza sativa

Steps:

Step 1: homogalacturonan + UDP-xyl => xylogalacturonan + UDP
Inputs: homogalacturonan + UDP-Xyl
Outputs: xylogalacturonan + UDP
Location: Golgi lumen
Catalyst: xylosyltransferase, UDP-xylosyltransferase activity
Where:
  UDP-Xyl = UDP-alpha-D-xylose(2-)
  xylosyltransferase = any of XGD like (LOC_Os02g39960), XGD like (LOC_Os06g46700) (Os06g0680900), XGD like (LOC_Os07g09050) (Os07g0188700)

Participating genes (3): LOC_Os02g39960, Os06g0680900, Os07g0188700

Name of the pathway: Xylogalacturonan biosynthesis
Plant Reactome R-OSA-5655010; GO: xylogalacturonan metabolic process (GO:0010398)

Parent pathway: Carbohydrate metabolism